A compound

[Properties]
* Formula: C7H12O2
* Exact mass: 128.0837
* Mol weight: 128.17

[Classification]
* Lipids > FA  Fatty acyls > FA07 Fatty esters > FA0710 Short fatty esters

Name of this compound: Ethyl tiglate
KEGG compound C08487
Also called: Ethyl 2-methylbut-2-enoate; (E)-2-Methyl-2-butenoic acid ethyl ester

[Cross-references]
* CAS: 5837-78-5
* PubChem: 10680
* ChEBI: 4892
* LIPIDMAPS: LMFA07010884
* KNApSAcK: C00001310
* NIKKAJI: J107.434B
